# NADH-cytochrome b5 reductase 2 (MCR1, YKL150W, UniProt P36060); also called Mitochondrial cytochrome b reductase, p34/p32, NADH-cytochrome b5 reductase p34 form, NADH-cytochrome b5 reductase p32 form

Organism: Saccharomyces cerevisiae S288C
EC: 1.6.2.2
Location: NADH-cytochrome b5 reductase p34 form:Mitochondrion outer membrane; Single-pass membrane protein
General function: Involved in oxidoreductase activity
Specific function: The outer membrane form may mediate the reduction of outer membrane cytochrome b5, and the soluble inter-membrane space form may transfer electrons from external NADH to cytochrome c, thereby mediating an antimycin-insensitive, energy-coupled oxidation of external NADH by yeast mitochondria. Involved in the reduction of D-erythroascorbyl free radicals

## Pathways
Amino sugar and nucleotide sugar metabolism (PW002413); Amino sugar and nucleotide sugar metabolism (ec00520)

## Metabolites
NAD; NADH; NAD(+); ergosta-5,7,24(28)-trien-3beta-ol; ergosta-5,7,22,24(28)-tetraen-3beta-ol; hydron; water; oxygen

## Gene Ontology
Function: catalytic activity; oxidoreductase activity
Process: metabolic process; oxidation reduction

## References
PMID 8001120, PMID 8091859, PMID 8196765, PMID 17244705, PMID 16689936, PMID 9866716, PMID 9199337, PMID 11420140, PMID 14562095, PMID 14562106, PMID 15590813, PMID 16407407, PMID 17330950